3a
Type: protein
Organism: Severe acute respiratory syndrome-related coronavirus
Identifier: P59632
Protein name: ORF3a protein

Targets:
- 3a (ORF3a protein, Severe acute respiratory syndrome-related coronavirus) up-regulates the activity of Apoptosis (phenotype) (indirect). PMID 15958670
- 3a (ORF3a protein, Severe acute respiratory syndrome-related coronavirus) up-regulates the activity of CASP9 (indirect). PMID 18632968
- 3a (ORF3a protein, Severe acute respiratory syndrome-related coronavirus) up-regulates the activity of CYCS (indirect). PMID 18632968
- 3a (ORF3a protein, Severe acute respiratory syndrome-related coronavirus) up-regulates the activity of MAPK14 (indirect). PMID 18632968
- 3a (ORF3a protein, Severe acute respiratory syndrome-related coronavirus) up-regulates the activity of NLRP3 inflammasome (complex) (indirect). PMID 30761102
- 3a (ORF3a protein, Severe acute respiratory syndrome-related coronavirus) up-regulates the activity of p38 (protein family) (indirect). PMID 18632968
- 3a (ORF3a protein, Severe acute respiratory syndrome-related coronavirus) down-regulates the quantity of IFNAR (complex) (indirect). PMID 20020050